arsenic trichloride (part 1 of 2)
Homo sapiens, Comparative Toxicogenomics Database, MeSH C050510

Arsenic trichloride results in increased expression of protein:
- CTNNB1, NCF1, NCF2 (PMID 21854796)
- NFE2L2, SQSTM1 (PMID 37151890)
- GADD45A (PMID 16421274)
- RIOX2 (PMID 24434654)
- TLN2 (PMID 21750348)
- VEGFA (PMID 22696236)

Arsenic trichloride results in increased expression of:
- MIR106A, MIR1-1, MIR17, MIR190A, MIR19A, MIR20A, MIR92A1 (PMID 21750348)

Arsenic trichloride results in increased expression of mRNA:
- AHR, TGFB1, TGFB2 (PMID 37151890)
- GADD45A (PMID 16814109)
- RIOX2 (PMID 24434654)
- TLN2 (PMID 21750348)

Arsenic trichloride results in increased phosphorylation of protein:
- MAPK8, MAPK9, STAT3 (PMID 22696236)
- AKT1, FLNA (PMID 25944616)
- RIOX2 (PMID 24434654)

Arsenic trichloride results in increased activity of protein:
- AKT1 (PMID 22696236)
- CTNNB1 (PMID 21854796)

Arsenic trichloride results in increased phosphorylation of mRNA:
- SMAD2, SMAD3 (PMID 37151890)

Arsenic trichloride results in decreased secretion of protein:
- IL2 (PMID 27714827)

Arsenic trichloride results in increased secretion of protein:
- IL6 (PMID 22696236)

Arsenic trichloride affects the expression of mRNA:
- MIR21 (PMID 24434654)

Arsenic trichloride affects the localization of protein:
- NUCLEOLIN (PMID 16421274)

Arsenic trichloride affects the phosphorylation of protein:
- STAT3 (PMID 24434654)

Interactions in context:
- AHR protein promotes the reaction [arsenic trichloride results in increased expression of NFE2L2 protein] (PMID 37151890)
- AHR protein promotes the reaction [arsenic trichloride results in increased expression of SQSTM1 protein] (PMID 37151890)
- arsenic trichloride affects the reaction [AHR protein binds to BACH2 promoter] (PMID 37151890)
- arsenic trichloride affects the reaction [AHR protein binds to HIF1A gene] (PMID 37151890)
- arsenic trichloride inhibits the reaction [AHR protein binds to ATF3 protein] (PMID 37151890)
- arsenic trichloride inhibits the reaction [AHR protein binds to BACH1 gene] (PMID 37151890)
- arsenic trichloride inhibits the reaction [AHR protein binds to BMP1 gene] (PMID 37151890)
- arsenic trichloride inhibits the reaction [AHR protein binds to CD44 gene] (PMID 37151890)
- arsenic trichloride inhibits the reaction [AHR protein binds to DUSP1 gene] (PMID 37151890)
- arsenic trichloride inhibits the reaction [AHR protein binds to EGFR gene] (PMID 37151890)
- arsenic trichloride inhibits the reaction [AHR protein binds to FOXA2 protein] (PMID 37151890)
- arsenic trichloride inhibits the reaction [AHR protein binds to GSTA4 gene] (PMID 37151890)
- arsenic trichloride inhibits the reaction [AHR protein binds to HDAC4 gene] (PMID 37151890)
- arsenic trichloride inhibits the reaction [AHR protein binds to HMOX1 gene] (PMID 37151890)
- arsenic trichloride inhibits the reaction [AHR protein binds to KLF2 gene] (PMID 37151890)
- arsenic trichloride inhibits the reaction [AHR protein binds to MITF protein] (PMID 37151890)
- arsenic trichloride inhibits the reaction [AHR protein binds to NAMPT gene] (PMID 37151890)
- arsenic trichloride inhibits the reaction [AHR protein binds to NQO1 gene] (PMID 37151890)
- arsenic trichloride inhibits the reaction [AHR protein binds to SMAD2 gene] (PMID 37151890)
- arsenic trichloride inhibits the reaction [AHR protein binds to SMAD3 gene] (PMID 37151890)
- arsenic trichloride inhibits the reaction [AHR protein binds to TGFB1 gene] (PMID 37151890)
- arsenic trichloride inhibits the reaction [AHR protein binds to TGFBR2 gene] (PMID 37151890)
- arsenic trichloride inhibits the reaction [AHR protein binds to TGFBR3 gene] (PMID 37151890)
- arsenic trichloride inhibits the reaction [AHR protein binds to TP53 protein] (PMID 37151890)
- arsenic trichloride inhibits the reaction [AHR protein binds to TWIST2 gene] (PMID 37151890)
- arsenic trichloride inhibits the reaction [AHR protein binds to TXNRD1 gene] (PMID 37151890)
- arsenic trichloride inhibits the reaction [AHR protein binds to TXNRD2 gene] (PMID 37151890)
- arsenic trichloride promotes the reaction [AHR protein binds to NFE2L2 gene] (PMID 37151890)
- arsenic trichloride results in increased expression of and results in decreased activity of AHR protein (PMID 37151890)
- NFE2L2 promotes the reaction [arsenic trichloride results in increased expression of AHR mRNA] (PMID 37151890)
- Acetylcysteine inhibits the reaction [arsenic trichloride results in increased phosphorylation of AKT1 protein] (PMID 25944616)
- AKT1 mutant form inhibits the reaction [arsenic trichloride results in increased phosphorylation of FLNA protein] (PMID 25944616)
- arsenic trichloride promotes the reaction [AKT1 protein binds to FLNA protein modified form] (PMID 25944616)
- arsenic trichloride promotes the reaction [AKT1 protein modified form binds to FLNA protein modified form] (PMID 25944616)
- pyrazolanthrone inhibits the reaction [arsenic trichloride results in increased activity of AKT1 protein] (PMID 22696236)
- [arsenic trichloride results in increased abundance of Arsenic] which results in decreased expression of APP mRNA (PMID 35809665)
- [arsenic trichloride results in increased abundance of Arsenic] promotes the reaction [NFE2L2 protein binds to ATF6 promoter] (PMID 35625704)
- [arsenic trichloride results in increased abundance of Arsenic] which results in increased expression of and results in increased cleavage of ATF6 protein (PMID 35625704)
- [arsenic trichloride results in increased abundance of Arsenic] which results in increased expression of ATF6 mRNA (PMID 35625704)
- NFE2L2 protein affects the reaction [[arsenic trichloride results in increased abundance of Arsenic] which results in increased expression of ATF6 mRNA] (PMID 35625704)
- [arsenic trichloride results in increased abundance of Arsenic] promotes the reaction [NFE2L2 protein binds to ATF6B promoter] (PMID 35625704)
- [arsenic trichloride results in increased abundance of Arsenic] which results in increased expression of and results in increased cleavage of ATF6B protein (PMID 35625704)
- [arsenic trichloride results in increased abundance of Arsenic] which results in increased expression of ATF6B mRNA (PMID 35625704)
- NFE2L2 protein affects the reaction [[arsenic trichloride results in increased abundance of Arsenic] which results in increased expression of ATF6B mRNA] (PMID 35625704)
- [arsenic trichloride results in increased abundance of Arsenic] which results in decreased expression of ATP5F1A mRNA (PMID 35809665)
- [arsenic trichloride results in increased abundance of Arsenic] which results in decreased expression of ATP5F1C mRNA (PMID 35809665)
- [Copper co-treated with [arsenic trichloride results in increased abundance of Arsenic]] results in decreased expression of ATP5F1C mRNA (PMID 35809665)
- [arsenic trichloride results in increased abundance of Arsenic] which results in decreased expression of ATP5MC3 mRNA (PMID 35809665)
- CAT protein inhibits the reaction [arsenic trichloride results in increased activity of CTNNB1 protein] (PMID 21854796)
- CAT protein inhibits the reaction [arsenic trichloride results in increased expression of CTNNB1 protein] (PMID 21854796)
- [arsenic trichloride results in increased abundance of Arsenic] which results in decreased expression of CDC20 mRNA (PMID 35809665)
- [arsenic trichloride results in increased abundance of Arsenic] promotes the reaction [HIF1A protein binds to CEBPB gene] (PMID 35625704)
- [arsenic trichloride results in increased abundance of Arsenic] promotes the reaction [NFE2L2 protein binds to CEBPB gene] (PMID 35625704)
- [arsenic trichloride results in increased abundance of Arsenic] which results in increased expression of CEBPB mRNA (PMID 35625704)
- [arsenic trichloride results in increased abundance of Arsenic] which results in increased expression of CEBPB protein (PMID 35625704)
- [arsenic trichloride results in increased abundance of Arsenic] which results in decreased expression of COX2 mRNA (PMID 35809665)
- [arsenic trichloride results in increased abundance of Arsenic] which results in decreased expression of COX3 mRNA (PMID 35809665)
- [arsenic trichloride results in increased abundance of Arsenic] which results in decreased expression of COX4I1P1 mRNA (PMID 35809665)
- [arsenic trichloride results in increased abundance of Arsenic] which results in decreased expression of COX7A2 mRNA (PMID 35809665)
- [Copper co-treated with [arsenic trichloride results in increased abundance of Arsenic]] results in decreased expression of COX7A2 mRNA (PMID 35809665)
- [arsenic trichloride results in increased abundance of Arsenic] which results in decreased expression of COXFA4 mRNA (PMID 35809665)
- [Copper co-treated with [arsenic trichloride results in increased abundance of Arsenic]] results in decreased expression of COXFA4 mRNA (PMID 35809665)
- [Copper co-treated with [arsenic trichloride results in increased abundance of Arsenic]] results in increased expression of DDIT4 mRNA (PMID 35809665)
- [Copper co-treated with [arsenic trichloride results in increased abundance of Arsenic]] results in increased expression of DNAJB1 mRNA (PMID 35809665)
- [arsenic trichloride results in increased abundance of Arsenic] which results in decreased expression of EIF3B mRNA (PMID 35809665)
- [arsenic trichloride results in increased abundance of Arsenic] which results in decreased expression of EIF3I mRNA (PMID 35809665)
- [arsenic trichloride results in increased abundance of Arsenic] which affects the expression of EIF4G1 mRNA (PMID 35809665)
- arsenic trichloride promotes the reaction [ELAVL1 protein binds to GADD45A mRNA] (PMID 16421274)
- [Copper co-treated with [arsenic trichloride results in increased abundance of Arsenic]] results in increased expression of ELOB mRNA (PMID 35809665)
- [arsenic trichloride results in increased abundance of Arsenic] which results in decreased expression of ERN2 mRNA (PMID 35625704)
- Acetylcysteine inhibits the reaction [arsenic trichloride results in increased phosphorylation of FLNA protein] (PMID 25944616)
- Wortmannin inhibits the reaction [arsenic trichloride results in increased phosphorylation of FLNA protein] (PMID 25944616)
- [arsenic trichloride results in increased abundance of Arsenic] which results in decreased expression of FURIN mRNA (PMID 35809665)
- arsenic trichloride promotes the reaction [NCL protein binds to GADD45A mRNA] (PMID 16421274)
- arsenic trichloride results in increased stability of and results in increased expression of GADD45A mRNA (PMID 16421274)
- GADD45A protein affects the susceptibility to arsenic trichloride (PMID 18942077)
- GPX1 protein inhibits the reaction [arsenic trichloride results in increased expression of GADD45A protein] (PMID 16814109)
- Hydrogen Peroxide promotes the reaction [arsenic trichloride results in increased expression of GADD45A protein] (PMID 16814109)
- [arsenic trichloride results in increased abundance of Arsenic] which results in increased expression of GSR mRNA (PMID 35809665)
- [Copper co-treated with [arsenic trichloride results in increased abundance of Arsenic]] results in increased expression of GSR mRNA (PMID 35809665)
- [arsenic trichloride results in increased abundance of Arsenic] which results in increased expression of H2AX protein (PMID 35809665)
- [Copper co-treated with [arsenic trichloride results in increased abundance of Arsenic]] results in increased expression of H2AX protein (PMID 35809665)
- [arsenic trichloride results in increased abundance of Arsenic] promotes the reaction [HIF1A protein binds to HSPA1B promoter] (PMID 35625704)
- [Copper co-treated with [arsenic trichloride results in increased abundance of Arsenic]] results in increased expression of HMOX1 mRNA (PMID 35809665)
- [Copper co-treated with [arsenic trichloride results in increased abundance of Arsenic]] results in decreased expression of HSP90B1 mRNA (PMID 35809665)
- [arsenic trichloride results in increased abundance of Arsenic] promotes the reaction [NFE2L2 protein binds to HSPA1B gene] (PMID 35625704)
- [arsenic trichloride results in increased abundance of Arsenic] promotes the reaction [NFE2L2 protein binds to HSPA1B promoter] (PMID 35625704)
- [arsenic trichloride results in increased abundance of Arsenic] which results in increased expression of HSPA1B protein (PMID 35625704)
- [arsenic trichloride results in increased abundance of Arsenic] which results in decreased expression of HSPA5 mRNA (PMID 35809665)
- [Copper co-treated with [arsenic trichloride results in increased abundance of Arsenic]] results in decreased expression of HSPA5 mRNA (PMID 35809665)
- [arsenic trichloride results in increased abundance of Arsenic] which results in increased expression of HSPH1 mRNA (PMID 35809665)
- [Copper co-treated with [arsenic trichloride results in increased abundance of Arsenic]] results in increased expression of HSPH1 mRNA (PMID 35809665)
- [arsenic trichloride results in increased abundance of Arsenic] which results in decreased expression of HTRA4 mRNA (PMID 35625704)
- [Copper co-treated with [arsenic trichloride results in increased abundance of Arsenic]] results in increased expression of INSR mRNA (PMID 35809665)
- [arsenic trichloride results in increased abundance of Arsenic] which results in increased expression of MAPK10 mRNA (PMID 35625704)
- pyrazolanthrone inhibits the reaction [arsenic trichloride results in increased phosphorylation of MAPK8 protein] (PMID 22696236)
- MAPK9 mutant form inhibits the reaction [arsenic trichloride results in increased expression of RIOX2 protein] (PMID 24434654)
- pyrazolanthrone inhibits the reaction [arsenic trichloride results in increased phosphorylation of MAPK9 protein] (PMID 22696236)
- stattic inhibits the reaction [arsenic trichloride results in increased phosphorylation of MAPK9 protein] (PMID 24434654)
- [arsenic trichloride results in increased expression of MIR190A] promotes the reaction [[MIR190A binds to PHLPP1 3' UTR] which results in decreased expression of PHLPP1 protein] (PMID 21750348)
- [arsenic trichloride results in increased expression of MIR190A] promotes the reaction [[MIR190A binds to TP53INP1 3' UTR] which results in decreased expression of TP53INP1 protein] (PMID 21750348)
- [arsenic trichloride results in increased expression of MIR190A] which results in decreased expression of PHLPP1 protein (PMID 21750348)
- MIR21 mRNA affects the reaction [arsenic trichloride results in increased expression of RIOX2 mRNA] (PMID 24434654)
- pyrazolanthrone affects the reaction [arsenic trichloride affects the expression of MIR21 mRNA] (PMID 24434654)
- stattic affects the reaction [arsenic trichloride affects the expression of MIR21 mRNA] (PMID 24434654)
- [arsenic trichloride results in increased abundance of Arsenic] which results in increased expression of MKI67 protein (PMID 35809665)
- [Copper co-treated with [arsenic trichloride results in increased abundance of Arsenic]] results in increased expression of MKI67 protein (PMID 35809665)
- [arsenic trichloride results in increased abundance of Arsenic] which results in increased expression of ND4L mRNA (PMID 35809665)
- [arsenic trichloride results in increased abundance of Arsenic] which results in decreased expression of NDUFV1 mRNA (PMID 35809665)
- [arsenic trichloride results in increased abundance of Arsenic] promotes the reaction [NFE2L2 protein binds to UBE2G2 promoter] (PMID 35625704)
- [arsenic trichloride results in increased abundance of Arsenic] which results in decreased expression of PARK7 mRNA (PMID 35809665)
- [Copper co-treated with [arsenic trichloride results in increased abundance of Arsenic]] results in decreased expression of PARK7 mRNA (PMID 35809665)
- [arsenic trichloride co-treated with Ascorbic Acid] results in decreased expression of PFKM mRNA (PMID 38160894)
- [arsenic trichloride results in increased abundance of Arsenic] which results in decreased expression of PPP2R1A mRNA (PMID 35809665)
- [arsenic trichloride results in increased abundance of Arsenic] which results in decreased expression of PRDX3 mRNA (PMID 35809665)
- [arsenic trichloride results in increased abundance of Arsenic] which results in decreased expression of PSMA4 mRNA (PMID 35809665)
- [arsenic trichloride results in increased abundance of Arsenic] which results in decreased expression of PSMA7 mRNA (PMID 35809665)
- [arsenic trichloride results in increased abundance of Arsenic] which results in decreased expression of PSMB1 mRNA (PMID 35809665)
- [arsenic trichloride results in increased abundance of Arsenic] which results in decreased expression of PSMB2 mRNA (PMID 35809665)
- [arsenic trichloride results in increased abundance of Arsenic] which results in decreased expression of PSMB4 mRNA (PMID 35809665)
- [arsenic trichloride results in increased abundance of Arsenic] which results in decreased expression of PSMB5 mRNA (PMID 35809665)
- [arsenic trichloride results in increased abundance of Arsenic] which results in decreased expression of PSMB6 mRNA (PMID 35809665)
- [arsenic trichloride results in increased abundance of Arsenic] which results in decreased expression of PSMB7 mRNA (PMID 35809665)
- [arsenic trichloride results in increased abundance of Arsenic] which results in decreased expression of PSMC2 mRNA (PMID 35809665)
